L-tryptophan biosynthesis in Porphyra purpurea (Red seaweed) (Ulva purpurea)

Class: Amino-acid biosynthesis

Sub-pathway: L-tryptophan from chorismate
Step 1 of 5: Anthranilate synthase component 2, gene trpG, UniProt P51362, EC 4.1.3.27
  chorismate + L-glutamine = anthranilate + pyruvate + L-glutamate + H(+) [RHEA:21732]
  Location: Plastid, chloroplast
Step 5 of 5: Tryptophan synthase alpha chain, gene trpA, UniProt P51382, EC 4.2.1.20
  (1S,2R)-1-C-(indol-3-yl)glycerol 3-phosphate + L-serine = D-glyceraldehyde 3-phosphate + L-tryptophan + H2O [RHEA:10532]
  Location: Plastid, chloroplast
  Function: The alpha subunit is responsible for the aldol cleavage of indoleglycerol phosphate to indole and glyceraldehyde 3-phosphate.
  Evidence for the pathway: by sequence model
